Rifamycin <=> Rifamycin S
KEGG reaction R06999

Equation
Rifamycin <=> Rifamycin S

Compounds
* Rifamycin (C12044, C37H47NO12)
* Rifamycin S (C14540, C37H45NO12)

Substrate-product pairs
* Rifamycin / Rifamycin S (RC01745)

Pathways
* Biosynthesis of ansamycins (map01051)
* Biosynthesis of secondary metabolites (map01110)
